Organism: Streptococcus pneumoniae serotype 2 (strain D39 / NCTC 7466)

Sub-pathway: N-acetyl-alpha-D-glucosamine 1-phosphate from alpha-D-glucosamine 6-phosphate (route II)
Step 2 of 2: Bifunctional protein GlmU, gene glmU (SPD_0874), UniProt Q04KU2, EC 2.7.7.23, 2.3.1.157
  alpha-D-glucosamine 1-phosphate + acetyl-CoA = N-acetyl-alpha-D-glucosamine 1-phosphate + CoA + H(+) [RHEA:13725]
  N-acetyl-alpha-D-glucosamine 1-phosphate + UTP + H(+) = UDP-N-acetyl-alpha-D-glucosamine + diphosphate [RHEA:13509]
  Cofactors: Mg(2+)
  Location: Cytoplasm
  Evidence for the pathway: by sequence model

Sub-pathway: UDP-N-acetyl-alpha-D-glucosamine from N-acetyl-alpha-D-glucosamine 1-phosphate
Step 1 of 1: Bifunctional protein GlmU, gene glmU (SPD_0874), UniProt Q04KU2, EC 2.7.7.23, 2.3.1.157
  alpha-D-glucosamine 1-phosphate + acetyl-CoA = N-acetyl-alpha-D-glucosamine 1-phosphate + CoA + H(+) [RHEA:13725]
  N-acetyl-alpha-D-glucosamine 1-phosphate + UTP + H(+) = UDP-N-acetyl-alpha-D-glucosamine + diphosphate [RHEA:13509]
  Cofactors: Mg(2+)
  Location: Cytoplasm
  Evidence for the pathway: by sequence model

Pathway: UDP-N-acetyl-alpha-D-glucosamine biosynthesis (nucleotide-sugar biosynthesis) in Streptococcus pneumoniae serotype 2 (strain D39 / NCTC 7466).
